ADAM10 Prodomain Mutations Cause Late-Onset Alzheimer’s Disease: Not Just the Latest FAD
ADAM10 Prodomain Mutations Cause Late-Onset Alzheimer’s Disease: Not Just the Latest FAD. Robert Vassar. Neuron. 2013 Oct 16;80(2):250-253. PMC4090694, F1

(A) In the proamyloidogenic pathway (right side), BACE1 cleavage of APP generates the N terminus of Aβ, thus creating the secreted sAPPβ ectodomain and membrane-bound APP CTFβ fragments. Next, γ-secretase cuts CTFβ to produce the C terminus of Aβ and the APP intracellular domain (AICD). Aβ is then secreted from the neuron, where it self-aggregates into extracellular amyloid plaques and causes neurodegeneration. In contrast, the antiamyloidogenic pathway (left side) involves cleavage of APP by ADAM10, leading to the generation of membrane-bound APP CTFα and the secreted sAPPα ectodomain, the latter of which has neurogenic and neurotrophic properties. γ-secretase then cuts CTFα to produce the nonamyloidogenic p3 fragment and the AICD. ADAM10 and BACE1 compete with each other to cut APP, such that changes in the amount of ADAM10 cleavage result in opposite effects on BACE1 processing of APP and vice versa.(B) ADAM10 is a 748 amino acid type I membrane protein. Upon transit through the trans-Golgi network, the prodomain of ADAM10 is removed by furin or PC7. The mature enzyme is then trafficked to the plasma membrane, where it performs ectodomain shedding of diverse membrane protein substrates. The asterisks denote the positions of the two prodomain mutations that cause LOAD; the position of the dominant-negative artificial mutation in the protease domain is also indicated. The following abbreviation is used: Dis & Cys: disintegrin and cysteine domain.(C) During synthesis of the enzyme, the wild-type (WT) ADAM10 prodomain serves as an intramolecular chaperone that facilitates correct protein folding of ADAM10 (left side). After prodomain removal and degradation, mature ADAM10 exhibits full α-secretase activity and performs antiamyloidogenic processing of APP. In contrast, the mutant (MT) ADAM10 prodomain has impaired intramolecular chaperone function, which results in improper ADAM10 protein folding and reduced α-secretase activity, thus leading to increased proamyloidogenic cleavage of APP by BACE1 (right side).
